Compound: (S)-DNPA
KEGG compound C12434
Also called: 4-Dihydro-9-hydroxy-1-methyl-10-oxo-3-H-naphtho[2,3-c]pyran-3-acetic acid

## Properties
Formula: C16H14O5
Exact mass: 286.0841
Mol weight: 286.28

## Reactions
(S)-DNPA <=> 6-Deoxydihydrokalafungin (R06695)
(S)-Hemiketal <=> (S)-DNPA + H2O (R09308, EC 4.2.1.-)

## Pathways
Biosynthesis of type II polyketide products (map01057)
Metabolic pathways (map01100)
Biosynthesis of secondary metabolites (map01110)

## Modules
Dihydrokalafungin biosynthesis, octaketide => dihydrokalafungin (M00779)

## Cross-references
PubChem: 582824
ChEBI: 31034 49887
PDB-CCD: SDN[PDBj]
J-GLOBAL: J1.354.584G
